ExuR regulon
Bacillus amyloliquefaciens FZB42, RegPrecise 3

Biological process: Glucuronate utilization; Galacturonate utilization
Effector: Glucuronate; Galacturonate
Regulator family: LacI
Regulator locus tag: RBAM_012400
Regulog: ExuR - Bacillales
Regulator type: Transcription factor
Regulation mode: repressor
Size: 5 genes in 1 operons
Method: comparative genomics reconstruction; positions are relative to the first gene's start codon

Regulated operons:
- uxaC-exuM-exuR-uxaB-uxaA. Site: TTGTTAACGTTAACAT at -38 (score 6.5). Genes: uxaC (RBAM_012380): Uronate isomerase (EC 5.3.1.12); exuM (RBAM_012390): Putative Na+:altronate/mannonate symporter; exuR (RBAM_012400): Transcriptional regulator of hexuronate utilization, LacI family; uxaB (RBAM_012410): Altronate oxidoreductase (EC 1.1.1.58); uxaA (RBAM_012420): Altronate hydrolase (EC 4.2.1.7).
